Pathway figure: Metabolism pathways
Paper: Metabolic Regulation of Apoptosis in Cancer. K. Matsuura, et al. Int Rev Cell Mol Biol. ;327:43-87. PMC5819894, F6
Automatic matches of the figure's words to Homo sapiens gene names (unchecked): G6PD, TIGAR, FASN, SCO2

Caption: Metabolism pathways. Extracellular glucose is transported into a cell through the glucose transporter (GLUT), phosphorylated by hexokinase (HK), and converted to glucose-6-phosphate (G6P). Thereafter, G6P is metabolized through either the glycolysis pathway or the pentose phosphate pathway. In the pentose phosphate pathway, G6P is converted to ribose-5-phosphate (R5P), a precursor of nucleotide synthesis, while NADPH is produced as a by-product. In the glycolysis pathway, the final product, pyruvate, is converted to acetyl-CoA, and enters the Krebs cycle in the mitochondria. NADH is generated in the Krebs cycle and used for oxidative phosphorylation where ATPs are produced. On the other hand, citrate generated in the Krebs cycle is released into the cytoplasm where it is converted to acetyl-CoA and then malonyl-CoA. Acetyl-CoA and malonyl-CoA are used for fatty acid production by fatty acid synthase (FASN). Fatty acids are further metabolized to fatty acyl-CoA and used for membrane synthesis, formation of lipid droplets, and signaling lipid production. G6PD; G6P dehydrogenase, 6PG; 6-phosphogluconolactone, F6P; fructose-6-phosphate, F1,6BP; fructose-1,6-bisphosphate, PFK1; phosphofructokinase 1, TIGAR; TP53-induced glycolysis and apoptosis regulator, LDHA; lactate dehydrogenase A, PDH; pyruvate dehydrogenase, PDK; pyruvate dehydrogenase kinase, AIF; apoptosis-inducing factor, SCO2; synthesis of cytochrome c oxidase 2, ACC; acetyl-CoA carboxylase.
